Scheme presenting the heme degradation pathway and role of heme oxygenase in producing the biologically active intermediates
Antioxidant Enzymes in Cancer Cells: Their Role in Photodynamic Therapy Resistance and Potential as Targets for Improved Treatment Outcomes. Wachirawit Udomsak, et al. Int J Mol Sci. 2024 Mar;25(6). PMC10969903, F7

A scheme presenting the heme degradation pathway and role of heme oxygenase in producing the biologically active intermediates. Created with Biorender.com
